Pathway figure: Molecular mechanism for SGK1 signaling and cell survival
Paper: Serum- and Glucocorticoid-Inducible Kinase 1 Confers Protection in Cell-Based and in In Vivo Neurotoxin Models via the c-Jun N-Terminal Kinase Signaling Pathway. Sarah Iqbal, et al. Mol Cell Biol. 2015 Jun;35(11):1992-2006. PMC4420923, F10
Candidate Homo sapiens genes, from OCR of the figure and alias matching: GSK3B, NDRG1, MEI1
